Quercetin
organism not stated, Comparative Toxicogenomics Database, MeSH D011794

Quercetin results in decreased activity of protein:
- AKT1, AKT2, FYN, LYN, PIK3CB, PIK3CD, PIK3CG, SRC, SYK (PMID 19814731)
- AKR1C3, HSD17B1 (PMID 16023337)
- ALOX15 (PMID 3101704)
- ALOX5 (PMID 3145369)
- AR (PMID 17111826)
- COMT (PMID 15507517)
- CTNNB1 (PMID 18624906)
- ELAVL3 (PMID 19192392)
- EP300 (PMID 21857970)
- HSF1 (PMID 21295016)
- HSP70 (PMID 17727805)
- PDE4D (PMID 23873842)
- PPP3CA (PMID 19880376)
- SLCO1C1 (PMID 38761188)
- TYR (PMID 24613711)

Quercetin results in increased activity of protein:
- CASP3, CASP9 (PMID 24126416)
- NFE2L2 (PMID 18094037)
- SHC1 (PMID 23993977)

Quercetin results in increased susceptibility to protein:
- FAS, TNFSF10 (PMID 23353698)
- CD40LG (PMID 21750559)
- TGFA (PMID 21967610)

Quercetin results in decreased expression of mRNA:
- AR (PMID 20148354)

Quercetin results in increased ubiquitination of protein:
- ERBB2 (PMID 21750559)

Quercetin results in increased expression of mRNA:
- FOSL1 (PMID 16800777)

Quercetin results in increased expression of:
- JUN (PMID 20148354)

Quercetin results in increased expression of protein:
- JUN (PMID 17111826)

Quercetin results in decreased phosphorylation of protein:
- PTK2 (PMID 25793633)

Quercetin results in decreased susceptibility to protein:
- TNF (PMID 20943792)

Interactions in context:
- Quercetin inhibits the reaction [AGT protein results in increased expression of NCF1 protein] (PMID 25562607)
- Quercetin inhibits the reaction [Tetrachlorodibenzodioxin results in increased activity of AHR protein] (PMID 14646185)
- [myrrh resin results in increased abundance of Quercetin] which binds to AKT1 protein (PMID 35317323)
- SP1 protein affects the reaction [Quercetin results in decreased activity of AR protein] (PMID 20148354)
- SP1 protein affects the reaction [Quercetin results in decreased expression of AR mRNA] (PMID 20148354)
- Quercetin inhibits the reaction [leptomycin B inhibits the reaction [TGFA protein results in decreased secretion of CCL2 protein]] (PMID 21967610)
- Quercetin inhibits the reaction [TNF protein results in increased expression of CCL2 mRNA] (PMID 20943792)
- Quercetin inhibits the reaction [TNF protein results in increased secretion of CCL2 protein] (PMID 20943792)
- Quercetin inhibits the reaction [PTH protein results in increased activity of CKB protein] (PMID 2822142)
- PD168393 inhibits the reaction [[TGFA protein co-treated with Quercetin] results in increased expression of CXCL8 mRNA] (PMID 21967610)
- Quercetin inhibits the reaction [leptomycin B promotes the reaction [TGFA protein results in increased secretion of CXCL8 protein]] (PMID 21967610)
- Quercetin inhibits the reaction [[TGFA protein co-treated with IFNG protein] results in increased secretion of CXCL8 protein] (PMID 21967610)
- Quercetin inhibits the reaction [TNF protein results in increased expression of CXCL8 mRNA] (PMID 20943792)
- Quercetin inhibits the reaction [TNF protein results in increased secretion of CXCL8 protein] (PMID 20943792)
- [TGFA protein co-treated with Quercetin] results in increased expression of CXCL8 mRNA (PMID 21967610)
- [leptomycin B co-treated with TGFA protein co-treated with Quercetin] affects the localization of EGFR protein (PMID 21967610)
- [leptomycin B co-treated with TGFA protein co-treated with Quercetin] affects the localization of EGFR protein modified form (PMID 21967610)
- [myrrh resin results in increased abundance of Quercetin] which binds to EGFR protein (PMID 35317323)
- Quercetin inhibits the reaction [[TGFA protein co-treated with IFNG protein] results in increased phosphorylation of EGFR protein] (PMID 21967610)
- Quercetin promotes the reaction [TGFA protein affects the localization of EGFR protein] (PMID 21967610)
- Quercetin promotes the reaction [TGFA protein affects the localization of EGFR protein modified form] (PMID 21967610)
- Quercetin inhibits the reaction [GHRL protein inhibits the reaction [Nitroprusside results in increased expression of MAP3K5 protein]] (PMID 17543279)
- Quercetin binds to and results in increased activity of GPR35 protein (PMID 21950657)
- Quercetin inhibits the reaction [[TGFA protein co-treated with IFNG protein] results in increased phosphorylation of RELA protein] (PMID 21967610)
- Quercetin inhibits the reaction [TNF protein results in increased expression of IL1B mRNA] (PMID 20943792)
- Quercetin inhibits the reaction [TNF protein results in increased expression of IL6 mRNA] (PMID 20943792)
- Quercetin inhibits the reaction [TNF protein results in increased secretion of IL6 protein] (PMID 20943792)
- Quercetin inhibits the reaction [Oleic Acid inhibits the reaction [INS protein results in increased uptake of Glucose]] (PMID 23348005)
- Quercetin inhibits the reaction [Oleic Acid results in decreased susceptibility to INS protein] (PMID 23348005)
- Quercetin inhibits the reaction [TNF protein inhibits the reaction [INS protein results in increased uptake of Glucose]] (PMID 20943792)
- Quercetin inhibits the reaction [TNF protein results in increased phosphorylation of IRS1 protein] (PMID 20943792)
- Quercetin inhibits the reaction [TNF protein results in increased phosphorylation of JUN protein] (PMID 20943792)
- [Resveratrol co-treated with Quercetin co-treated with Catechin co-treated with Gefitinib] results in decreased activity of MTOR protein (PMID 23061908)
- [Resveratrol co-treated with Quercetin co-treated with Catechin] results in decreased activity of MTOR protein (PMID 23061908)
- Quercetin inhibits the reaction [TNF protein results in decreased activity of and results in decreased expression of PPARG protein] (PMID 20943792)
- PPP3R1 protein promotes the reaction [Quercetin results in decreased activity of PPP3CA protein] (PMID 19880376)
- Quercetin inhibits the reaction [TNF protein results in increased expression of PTPN1 mRNA] (PMID 20943792)
- Quercetin inhibits the reaction [SLC22A8 protein results in increased uptake of steviol metabolite] (PMID 26525112)
- Quercetin inhibits the reaction [SLC2A2 protein results in increased uptake of Dehydroascorbic Acid] (PMID 23396969)
- Quercetin inhibits the reaction [SLC2A8 protein results in increased uptake of Dehydroascorbic Acid] (PMID 23396969)
- Quercetin inhibits the reaction [SLCO1C1 protein results in increased uptake of Thyroxine] (PMID 38761188)
- [Phlorhizin co-treated with Phloretin co-treated with Hesperidin co-treated with Quercetin] inhibits the reaction [SLCO2B1 protein results in increased uptake of estrone sulfate] (PMID 23794501)
- Quercetin inhibits the reaction [SLCO2B1 protein results in increased uptake of estrone sulfate] (PMID 23794501)
- Quercetin inhibits the reaction [Pam(3)CSK(4) peptide results in increased activity of TLR2 protein] (PMID 25294874)
- Quercetin inhibits the reaction [Lipopolysaccharides results in increased activity of TLR4 protein] (PMID 25294874)
- [myrrh resin results in increased abundance of Quercetin] which binds to VEGFA protein (PMID 35317323)
- Quercetin inhibits the reaction [XDH protein alternative form results in increased chemical synthesis of Uric Acid] (PMID 19231354)
- Quercetin inhibits the reaction [XDH protein alternative form results in increased reduction of bis(2,9-dimethyl-1,10-phenanthroline)copper(II)] (PMID 19231354)

Effects on cell and tissue processes:
- Quercetin results in decreased alditol:NADP+ 1-oxidoreductase activity (PMID 25698248)
- Quercetin inhibits the reaction [VEGFA protein results in increased angiogenesis], in Cornea (PMID 16611395)
- Quercetin results in increased antioxidant activity (PMID 18343907)
- Quercetin promotes the reaction [CD40LG protein results in increased apoptotic process], in Cervix Uteri (PMID 21750559)
- [Quercetin results in increased susceptibility to CD40LG protein] which results in increased apoptotic process, in Cervix Uteri (PMID 21750559)
- Quercetin results in decreased astrocyte cell migration, in Astrocytes, Cells, Cultured (PMID 25793633)
- Quercetin results in decreased calcium-dependent ATPase activity, in Blood Platelets (PMID 2962642)
- Quercetin results in decreased calcium-dependent ATPase activity, in Sarcoplasmic Reticulum (PMID 2962642)
- Quercetin results in decreased calcium ion transport, in Blood Platelets, Microsomes (PMID 2962642)
- Quercetin inhibits the reaction [VEGFA protein results in increased cell chemotaxis], in Endothelial Cells (PMID 16611395)
- [Quercetin results in increased susceptibility to FAS protein] which results in increased cell death, in Blood, Cell Line, Tumor (PMID 23353698)
- [Quercetin results in increased susceptibility to TNFSF10 protein] which results in increased cell death, in Blood, Cell Line, Tumor (PMID 23353698)
- Quercetin inhibits the reaction [[TNF protein co-treated with IL1B protein co-treated with IFNG protein] results in decreased cell population proliferation], in Pancreas, Islets of Langerhans, Cell Line, Tumor (PMID 23138875)
- Quercetin inhibits the reaction [VEGFA protein results in increased cell population proliferation], in Endothelial Cells (PMID 16611395)
- Quercetin results in decreased cell population proliferation, in Larynx, Tumor Cells, Cultured (PMID 14649542)
- Quercetin results in decreased cell population proliferation, in Larynx, Cell Line, Tumor (PMID 14649542)
- Quercetin inhibits the reaction [PTH protein results in increased DNA biosynthetic process], in Bone and Bones, Cells, Cultured (PMID 2822142)
- Quercetin inhibits the reaction [[TNF protein co-treated with IL1B protein co-treated with IFNG protein] results in increased nitric oxide biosynthetic process], in Pancreas, Islets of Langerhans, Cell Line, Tumor (PMID 23138875)
- Quercetin results in decreased platelet aggregation (PMID 3101704)
- Quercetin analog affects the reaction [Peroxynitrous Acid results in decreased positive regulation of calcium-dependent ATPase activity], in Sarcoplasmic Reticulum (PMID 23353866)
- Quercetin results in decreased positive regulation of cell population proliferation, in Astrocytes, Cells, Cultured (PMID 25793633)
- Quercetin results in decreased positive regulation of ERK1 and ERK2 cascade, in Astrocytes, Cells, Cultured (PMID 25793633)
- Quercetin results in decreased positive regulation of G1/S transition of mitotic cell cycle, in Astrocytes, Cells, Cultured (PMID 25793633)
- Quercetin analog affects protein oxidation, in Sarcoplasmic Reticulum (PMID 23353866)
- Quercetin affects reactive nitrogen species metabolic process (PMID 15832817)
- [Quercetin affects reactive nitrogen species metabolic process] which results in decreased abundance of Nitrogen Oxides (PMID 15832817)
- [Quercetin binds to Nitric Oxide] which results in increased reactive nitrogen species metabolic process (PMID 15832817)
- [Quercetin binds to Peroxynitrous Acid] which results in increased reactive nitrogen species metabolic process (PMID 15832817)
- Quercetin inhibits the reaction [[TNF protein co-treated with IL1B protein co-treated with IFNG protein] results in increased reactive oxygen species biosynthetic process], in Pancreas, Islets of Langerhans, Cell Line, Tumor (PMID 23138875)
- Quercetin inhibits the reaction [[TNF protein co-treated with IL1B protein co-treated with IFNG protein] results in increased release of cytochrome c from mitochondria], in Pancreas, Islets of Langerhans, Cell Line, Tumor (PMID 23138875)
- Quercetin inhibits the reaction [AGT protein results in increased superoxide anion generation], in Endothelium (PMID 25562607)
- Quercetin results in increased susceptibility to natural killer cell mediated cytotoxicity, in Cell Line, Tumor (PMID 21951556)
